Hippo signaling pathway
Hippo Pathway Dysregulation in Thymic Epithelial Tumors (TETs): Associations with Clinicopathological Features and Patients’ Prognosis. Lisa Elm, et al. Int J Mol Sci. 2025 Jul;26(13). PMC12250049, F1

Hippo signaling pathway. Created in BioRender. Elm, L. (2025); https://BioRender.com/3ebfg0o (accessed on 15 May 2025)

Automatic matches of the figure's words to Homo sapiens gene names (unchecked): MST1, SAV1, MOB1A, MOB1B, LATS2, LATS1, TEAD4, TEAD2, TEAD3, TEAD1
